OptFlux repository model iJK849: arginine and proline metabolism, amino acid degradation, glutathione
Organism: an organism that the file does not name
1 reaction.

1. ornithine decarboxylase 2 (ORNDEC)
   orn → put + CO2  (cytosol)